Pathway figure: Hypothetical scheme illustrating a possible mechanism of mLDL-mediated regulation of C3 expression and secretion by human macrophages
Paper: Modified Low Density Lipoprotein Stimulates Complement C3 Expression and Secretion via Liver X Receptor and Toll-like Receptor 4 Activation in Human Macrophages. Denis A. Mogilenko, et al. J Biol Chem. 2012 Feb 17;287(8):5954-5968. PMC3285363, F7
Candidate Homo sapiens genes, from OCR of the figure and alias matching: C3, TLR4, CD14

Caption: Hypothetical scheme illustrating a possible mechanism of mLDL-mediated regulation of C3 expression and secretion by human macrophages. mLDL is taken up by macrophage, which results in intracellular oxidized cholesterol accumulation. Oxidized cholesterol (LXR ligand) activates C3 gene transcription via LXR interacting with LXRE inside the human C3 gene promoter. Interaction of mLDL with CD14 and TLR4 stimulates both C3 gene transcription (via the MEK1/2-ERK1/2 signaling pathway) and C3 protein secretion (via NF-κB activation) by macrophage. Produced as a result of complement activation, anaphylatoxin C3a interacts with C3a receptor (C3aR) and promotes C3 transcription and mLDL uptake by macrophage. The arrows show activation, and the dotted line arrows show transport of C3 and C3 cleavage products inside or outside of the cell. For a further explanation, see “Results” and “Discussion.”
